SynGO synapse annotation of Nlgn1
GO-CAM causal activity model. Organism: Rattus norvegicus.
Rationale: Fig.4: "We observed a selective accumulation of immunogold particles in synaptic clefts and postsynaptic densities as a function of neuroligin staining (Fig. (Fig.44A). Only asymmetric synapses appeared to contain neuroligin 1. Typically, synapses were decorated with 2-6 gold particles in the synaptic cleft and/or adjacent postsynaptic densities. As our antibody was raised against the extracellular domain of neuroligin 1, the presence of gold particles in the synaptic cleft indicates that neuroligin 1 extends into the synaptic cleft. The clustering of gold particles in the postsynaptic density suggests that neuroligin 1 is (on average) closer to the postsynaptic side of the synapse.". Experimental description: "Representative ultrathin sections from rat neocortex stained with antibodies to neuroligin 1"
Gene products: Nlgn1

Annotated activities:
1. activity of Nlgn1 [electron microscopy, immunodetection assay: PMID 9927700]
   occurs in: postsynaptic specialization membrane (part of glutamatergic synapse (part of neocortex)) [PMID 9927700]